MNXR158818: HMR 4782

Reaction: (3R,5S)-1-pyrroline-3-hydroxy-5-carboxylate + 2 H2O = O2 + trans-4-hydroxy-L-proline
Not balanced or not checked.

The same reaction in each source database:
- BiGG HMR_4782 (HMR 4782): 2 H2O H2O + L 1 Pyrroline 3 hydroxy 5 carboxylate C5H6NO3 = H+ + O2 O2 + Trans 4 Hydroxy L proline C5H9NO3
- BiGG HMR_4783 (HMR 4783): L 1 Pyrroline 3 hydroxy 5 carboxylate C5H6NO3 + 2 H2O H2O = Trans 4 Hydroxy L proline C5H9NO3 + H+ + O2 O2
